NAIF1: pathway-derived functional interactions
Reactome functional interaction network. Organism: Homo sapiens.

- NAIF1 is acted on by [expression control] IRF3.